MAPK dynamics and the induction of pathway responses
Dynamic Localization of Fus3 Mitogen-Activated Protein Kinase Is Necessary To Evoke Appropriate Responses and Avoid Cytotoxic Effects . Raymond E. Chen, et al. Mol Cell Biol. 2010 Sep;30(17):4293-4307. PMC2937560, FIG. 14

MAPK dynamics and the induction of pathway responses. (A) The signal transduction cascade of the pheromone response pathway is depicted as a curve emanating from membrane-associated upstream components and terminating in the active MAPK. Restricting the localization of an intermediate pathway component (e.g., Ste11) does not prevent activation of normal downstream components or normal outputs (left), whereas restricting the localization of the terminal effector MAPK confines its activity to only some of its targets and biases its action toward inappropriate ones (right). (B) The activity of the upstream signal transduction pathway is directed to cellular processes according to the subcellular localization of Fus3. Only the free MAPK can access all of its relevant substrates efficiently.

Automatic matches of the figure's words to Homo sapiens gene names (unchecked): MAPK3, MAPK8, MAPK14, MAPK13, MAPK9, MAPK11, MAPK12, MAPK10, MAPK1
